Events in order:
1. Molecular initiating event: Binding of agonist, Angiotensin II receptor type 1 receptor (AT1R) [molecular level]
2. Key event: Increase, Reactive oxygen species [cellular level]
3. Key event: Increased activation, Nuclear factor kappa B (NF-kB) [cellular level]
4. Key event: Increased, secretion of proinflammatory mediators [cellular level]
5. Key event: Increase, Collagen accumulation [tissue level]
6. Adverse outcome: Lung fibrosis [organ level]

Causal links:
- Binding of agonist, Angiotensin II receptor type 1 receptor (AT1R) -> Increase, Reactive oxygen species (adjacent, evidence moderate, quantitative understanding moderate)
- Increase, Reactive oxygen species -> Increased activation, Nuclear factor kappa B (NF-kB) (adjacent, evidence moderate, quantitative understanding moderate)
- Increased activation, Nuclear factor kappa B (NF-kB) -> Increased, secretion of proinflammatory mediators (adjacent, evidence moderate, quantitative understanding moderate)
- Increased, secretion of proinflammatory mediators -> Increase, Collagen accumulation (adjacent, evidence moderate, quantitative understanding moderate)
- Increase, Collagen accumulation -> Lung fibrosis (adjacent, evidence low)

Name: Angiotensin II type 1 receptor (AT1R) agonism leading to lung fibrosis
Adverse outcome pathway 382, AOP-Wiki. Short name: AT1R, lung fibrosis
OECD status: Under Development